Replication-coupled ICL repair
Coordinated roles of SLX4 and MutSβ in DNA repair and the maintenance of genome stability. Sarah J. Young, et al. Crit Rev Biochem Mol Biol. ;56(2):157-177. PMC7610648, F3

Mechanism of replication-coupled ICL repair. ICLs are repaired during replication by the NEIL3 (left) or Fanconi anemia (right) pathways. Convergent replication forks stall at ICLs. NEIL3 glycosylase is recruited to cleave the ICL and the resulting DNA is repaired by translesion synthesis (TLS). If NEIL3 cleavage fails, the FA pathway repairs the ICL. Activation of the FA core complex and mono-ubiquitination of FANCD2-FANCI, leads to the recruitment of SLX4 with its partner endonuclease XPF-ERCC1. Dual incisions occur on either side of the ICL. The resulting DSB is repaired by TLS and HR.

Automatic matches of the figure's words to Homo sapiens gene names (unchecked): NEIL3, FAAP24, FAAP20, SLX4
